A compound

[Properties]
- Formula: Sb2O3
- Exact mass: 289.7924
- Mol weight: 291.52

Name of this compound: Antimony trioxide
KEGG compound C19192

[Cross-references]
- CAS: 1309-64-4
- PubChem: 124489864
- ChEBI: 82289
